Reaction: Maltotriose + MdxE <-> MdxE-ligand complex (SABIO-RK)

Bacillus subtilis: enzyme, mdxE (O06989). Source: Maltose and maltodextrin utilization by Bacillus subtilis (PMID 16707683).
  Maltotriose + MdxE => MdxE-ligand complex